Text mining of the figure suggests these Homo sapiens genes: EWSR1, SH3RF1, SLC1A1, TOP2A, ARNT2, CALCA, CALCB, PTGS2, IL6, MMP1, AURKA, IL6R, NTRK1, ALK, PTEN, PIK3R2, AKT1, AKT3, JAK1, MTOR, CCND1, EIF4EBP1, BCL11B, BIRC5, ETS2, ATF1

Caption: Full candidate pathway that represents molecular drivers of tumorigenesis in the sarcoma of patient 1. We reconstructed this pathway on the basis of the outlier analysis, differential gene expression analysis, copy number information and literature mining (Appendix Methods). A simplified version of this pathway is presented in . Both EWSR1-ATF1 and receptor tyrosine kinases PDGFRB, NTRK1, ALK, and FGFR1 can contribute to the activation of IL6/JAK/STAT3 signaling. All gene expression outliers depicted in this figure were significant in all three comparisons: patient 1 versus all cancers, patient 1 versus lung adenocarcinomas, and patient 1 versus sarcomas. JAK1, the molecular target of ruxolitinib, is indicated with a yellow lightning bolt. TCGA, The Cancer Genome Atlas.
Paper: Comparative RNA-Sequencing Analysis Benefits a Pediatric Patient With Relapsed Cancer. Yulia Newton, et al. JCO Precis Oncol. 2018;2:PO.17.00198. PMC6675034, AF4
Pathway figure: Full candidate pathway that represents molecular drivers of tumorigenesis in the sarcoma of patient 1
